Immune pathway crosstalk
Tick Immune System: What Is Known, the Interconnections, the Gaps, and the Challenges. Andréa C. Fogaça, et al. Front Immunol. 2021;12:628054. PMC7962413, Figure 3

Immune pathway crosstalk. (A) In Drosophila, the DIF-Relish heterodimer activates the expression of both Toll and IMD pathway effectors, resulting in a stronger response against infection (). (B) In Culex, after recognition of West Nile virus (WNV) dsRNA by Dcr-2, TNF receptor-associated factor (TRAF) stimulates Relish, upregulating Vago expression (, ). Vago is then secreted by the infected cell and activates the JAK/STAT pathway in adjacent cells, upregulating the expression of antiviral genes. (C) In R. microplus, knockdown of Dorsal downregulates both Dorsal and Relish expression in salivary glands, while the levels of all the transcription factors remain unaltered in the gut. Relish is also downregulated in the gut and salivary glands of STAT-deficient ticks. Conversely, knockdown of Relish results in the specific silencing of its target gene in both the gut and salivary glands ().

Text mining of the figure suggests these Homo sapiens genes: STAT1, STAT5A, STAT6, STAT2, STAT3, STAT4, STAT5B, JAK1, JAK2, JAK3, TYK2, TRAF1, TRAF2, TRAF3, TRAF5, TRAF6, TRAF4, TRAF7
